Reactions with no subsystem in Rhodotorula toruloides (part 16 of 20)
Subsystem of rhto, a genome-scale metabolic model of Rhodotorula toruloides. It holds 2946 reactions and 324 genes.

2245. triglyceride (1-18:0, 2-18:1, 3-16:0) [endoplasmic reticulum membrane] SLIME rxn (r_4011)
   triglyceride (1-18:0, 2-18:1, 3-16:0) [endoplasmic reticulum membrane] => 0.86143 triglyceride backbone [endoplasmic reticulum membrane] + 0.25643 C16:0 chain [cytoplasm] + 0.28448 C18:0 chain [cytoplasm] + 0.28247 C18:1 chain [cytoplasm]
   Note: SLIME reaction

2246. triglyceride (1-18:1, 2-16:1, 3-16:0) [endoplasmic reticulum membrane] SLIME rxn (r_4012)
   triglyceride (1-18:1, 2-16:1, 3-16:0) [endoplasmic reticulum membrane] => 0.83136 triglyceride backbone [endoplasmic reticulum membrane] + 0.25643 C16:0 chain [cytoplasm] + 0.25441 C16:1 chain [cytoplasm] + 0.28247 C18:1 chain [cytoplasm]
   Note: SLIME reaction

2247. triglyceride (1-18:1, 2-18:1, 3-16:0) [endoplasmic reticulum membrane] SLIME rxn (r_4013)
   triglyceride (1-18:1, 2-18:1, 3-16:0) [endoplasmic reticulum membrane] => 0.85941 triglyceride backbone [endoplasmic reticulum membrane] + 0.25643 C16:0 chain [cytoplasm] + 0.56493 C18:1 chain [cytoplasm]
   Note: SLIME reaction

2248. triglyceride (1-16:0, 2-16:1, 3-16:1) [endoplasmic reticulum membrane] SLIME rxn (r_4014)
   triglyceride (1-16:0, 2-16:1, 3-16:1) [endoplasmic reticulum membrane] => 0.8033 triglyceride backbone [endoplasmic reticulum membrane] + 0.25643 C16:0 chain [cytoplasm] + 0.50883 C16:1 chain [cytoplasm]
   Note: SLIME reaction

2249. triglyceride (1-16:0, 2-18:1, 3-16:1) [endoplasmic reticulum membrane] SLIME rxn (r_4015)
   triglyceride (1-16:0, 2-18:1, 3-16:1) [endoplasmic reticulum membrane] => 0.83136 triglyceride backbone [endoplasmic reticulum membrane] + 0.25643 C16:0 chain [cytoplasm] + 0.25441 C16:1 chain [cytoplasm] + 0.28247 C18:1 chain [cytoplasm]
   Note: SLIME reaction

2250. triglyceride (1-16:1, 2-16:1, 3-16:1) [endoplasmic reticulum membrane] SLIME rxn (r_4016)
   triglyceride (1-16:1, 2-16:1, 3-16:1) [endoplasmic reticulum membrane] => 0.80129 triglyceride backbone [endoplasmic reticulum membrane] + 0.76324 C16:1 chain [cytoplasm]
   Note: SLIME reaction

2251. triglyceride (1-16:1, 2-18:1, 3-16:1) [endoplasmic reticulum membrane] SLIME rxn (r_4017)
   triglyceride (1-16:1, 2-18:1, 3-16:1) [endoplasmic reticulum membrane] => 0.82934 triglyceride backbone [endoplasmic reticulum membrane] + 0.50883 C16:1 chain [cytoplasm] + 0.28247 C18:1 chain [cytoplasm]
   Note: SLIME reaction

2252. triglyceride (1-18:0, 2-16:1, 3-16:1) [endoplasmic reticulum membrane] SLIME rxn (r_4018)
   triglyceride (1-18:0, 2-16:1, 3-16:1) [endoplasmic reticulum membrane] => 0.83136 triglyceride backbone [endoplasmic reticulum membrane] + 0.50883 C16:1 chain [cytoplasm] + 0.28448 C18:0 chain [cytoplasm]
   Note: SLIME reaction

2253. triglyceride (1-18:0, 2-18:1, 3-16:1) [endoplasmic reticulum membrane] SLIME rxn (r_4019)
   triglyceride (1-18:0, 2-18:1, 3-16:1) [endoplasmic reticulum membrane] => 0.85941 triglyceride backbone [endoplasmic reticulum membrane] + 0.25441 C16:1 chain [cytoplasm] + 0.28448 C18:0 chain [cytoplasm] + 0.28247 C18:1 chain [cytoplasm]
   Note: SLIME reaction

2254. triglyceride (1-18:1, 2-16:1, 3-16:1) [endoplasmic reticulum membrane] SLIME rxn (r_4020)
   triglyceride (1-18:1, 2-16:1, 3-16:1) [endoplasmic reticulum membrane] => 0.82934 triglyceride backbone [endoplasmic reticulum membrane] + 0.50883 C16:1 chain [cytoplasm] + 0.28247 C18:1 chain [cytoplasm]
   Note: SLIME reaction

2255. triglyceride (1-18:1, 2-18:1, 3-16:1) [endoplasmic reticulum membrane] SLIME rxn (r_4021)
   triglyceride (1-18:1, 2-18:1, 3-16:1) [endoplasmic reticulum membrane] => 0.8574 triglyceride backbone [endoplasmic reticulum membrane] + 0.25441 C16:1 chain [cytoplasm] + 0.56493 C18:1 chain [cytoplasm]
   Note: SLIME reaction

2256. triglyceride (1-16:0, 2-16:1, 3-18:0) [endoplasmic reticulum membrane] SLIME rxn (r_4022)
   triglyceride (1-16:0, 2-16:1, 3-18:0) [endoplasmic reticulum membrane] => 0.83337 triglyceride backbone [endoplasmic reticulum membrane] + 0.25643 C16:0 chain [cytoplasm] + 0.25441 C16:1 chain [cytoplasm] + 0.28448 C18:0 chain [cytoplasm]
   Note: SLIME reaction

2257. triglyceride (1-16:0, 2-18:1, 3-18:0) [endoplasmic reticulum membrane] SLIME rxn (r_4023)
   triglyceride (1-16:0, 2-18:1, 3-18:0) [endoplasmic reticulum membrane] => 0.86143 triglyceride backbone [endoplasmic reticulum membrane] + 0.25643 C16:0 chain [cytoplasm] + 0.28448 C18:0 chain [cytoplasm] + 0.28247 C18:1 chain [cytoplasm]
   Note: SLIME reaction

2258. triglyceride (1-16:1, 2-16:1, 3-18:0) [endoplasmic reticulum membrane] SLIME rxn (r_4024)
   triglyceride (1-16:1, 2-16:1, 3-18:0) [endoplasmic reticulum membrane] => 0.83136 triglyceride backbone [endoplasmic reticulum membrane] + 0.50883 C16:1 chain [cytoplasm] + 0.28448 C18:0 chain [cytoplasm]
   Note: SLIME reaction

2259. triglyceride (1-16:1, 2-18:1, 3-18:0) [endoplasmic reticulum membrane] SLIME rxn (r_4025)
   triglyceride (1-16:1, 2-18:1, 3-18:0) [endoplasmic reticulum membrane] => 0.85941 triglyceride backbone [endoplasmic reticulum membrane] + 0.25441 C16:1 chain [cytoplasm] + 0.28448 C18:0 chain [cytoplasm] + 0.28247 C18:1 chain [cytoplasm]
   Note: SLIME reaction

2260. triglyceride (1-18:0, 2-16:1, 3-18:0) [endoplasmic reticulum membrane] SLIME rxn (r_4026)
   triglyceride (1-18:0, 2-16:1, 3-18:0) [endoplasmic reticulum membrane] => 0.86143 triglyceride backbone [endoplasmic reticulum membrane] + 0.25441 C16:1 chain [cytoplasm] + 0.56897 C18:0 chain [cytoplasm]
   Note: SLIME reaction

2261. triglyceride (1-18:0, 2-18:1, 3-18:0) [endoplasmic reticulum membrane] SLIME rxn (r_4027)
   triglyceride (1-18:0, 2-18:1, 3-18:0) [endoplasmic reticulum membrane] => 0.88948 triglyceride backbone [endoplasmic reticulum membrane] + 0.56897 C18:0 chain [cytoplasm] + 0.28247 C18:1 chain [cytoplasm]
   Note: SLIME reaction

2262. triglyceride (1-18:1, 2-16:1, 3-18:0) [endoplasmic reticulum membrane] SLIME rxn (r_4028)
   triglyceride (1-18:1, 2-16:1, 3-18:0) [endoplasmic reticulum membrane] => 0.85941 triglyceride backbone [endoplasmic reticulum membrane] + 0.25441 C16:1 chain [cytoplasm] + 0.28448 C18:0 chain [cytoplasm] + 0.28247 C18:1 chain [cytoplasm]
   Note: SLIME reaction

2263. triglyceride (1-18:1, 2-18:1, 3-18:0) [endoplasmic reticulum membrane] SLIME rxn (r_4029)
   triglyceride (1-18:1, 2-18:1, 3-18:0) [endoplasmic reticulum membrane] => 0.88747 triglyceride backbone [endoplasmic reticulum membrane] + 0.28448 C18:0 chain [cytoplasm] + 0.56493 C18:1 chain [cytoplasm]
   Note: SLIME reaction

2264. triglyceride (1-16:0, 2-16:1, 3-18:1) [endoplasmic reticulum membrane] SLIME rxn (r_4030)
   triglyceride (1-16:0, 2-16:1, 3-18:1) [endoplasmic reticulum membrane] => 0.83136 triglyceride backbone [endoplasmic reticulum membrane] + 0.25643 C16:0 chain [cytoplasm] + 0.25441 C16:1 chain [cytoplasm] + 0.28247 C18:1 chain [cytoplasm]
   Note: SLIME reaction

2265. triglyceride (1-16:0, 2-18:1, 3-18:1) [endoplasmic reticulum membrane] SLIME rxn (r_4031)
   triglyceride (1-16:0, 2-18:1, 3-18:1) [endoplasmic reticulum membrane] => 0.85941 triglyceride backbone [endoplasmic reticulum membrane] + 0.25643 C16:0 chain [cytoplasm] + 0.56493 C18:1 chain [cytoplasm]
   Note: SLIME reaction

2266. triglyceride (1-16:1, 2-16:1, 3-18:1) [endoplasmic reticulum membrane] SLIME rxn (r_4032)
   triglyceride (1-16:1, 2-16:1, 3-18:1) [endoplasmic reticulum membrane] => 0.82934 triglyceride backbone [endoplasmic reticulum membrane] + 0.50883 C16:1 chain [cytoplasm] + 0.28247 C18:1 chain [cytoplasm]
   Note: SLIME reaction

2267. triglyceride (1-16:1, 2-18:1, 3-18:1) [endoplasmic reticulum membrane] SLIME rxn (r_4033)
   triglyceride (1-16:1, 2-18:1, 3-18:1) [endoplasmic reticulum membrane] => 0.8574 triglyceride backbone [endoplasmic reticulum membrane] + 0.25441 C16:1 chain [cytoplasm] + 0.56493 C18:1 chain [cytoplasm]
   Note: SLIME reaction

2268. triglyceride (1-18:0, 2-16:1, 3-18:1) [endoplasmic reticulum membrane] SLIME rxn (r_4034)
   triglyceride (1-18:0, 2-16:1, 3-18:1) [endoplasmic reticulum membrane] => 0.85941 triglyceride backbone [endoplasmic reticulum membrane] + 0.25441 C16:1 chain [cytoplasm] + 0.28448 C18:0 chain [cytoplasm] + 0.28247 C18:1 chain [cytoplasm]
   Note: SLIME reaction

2269. triglyceride (1-18:0, 2-18:1, 3-18:1) [endoplasmic reticulum membrane] SLIME rxn (r_4035)
   triglyceride (1-18:0, 2-18:1, 3-18:1) [endoplasmic reticulum membrane] => 0.88747 triglyceride backbone [endoplasmic reticulum membrane] + 0.28448 C18:0 chain [cytoplasm] + 0.56493 C18:1 chain [cytoplasm]
   Note: SLIME reaction

2270. triglyceride (1-18:1, 2-16:1, 3-18:1) [endoplasmic reticulum membrane] SLIME rxn (r_4036)
   triglyceride (1-18:1, 2-16:1, 3-18:1) [endoplasmic reticulum membrane] => 0.8574 triglyceride backbone [endoplasmic reticulum membrane] + 0.25441 C16:1 chain [cytoplasm] + 0.56493 C18:1 chain [cytoplasm]
   Note: SLIME reaction

2271. triglyceride (1-18:1, 2-18:1, 3-18:1) [endoplasmic reticulum membrane] SLIME rxn (r_4037)
   triglyceride (1-18:1, 2-18:1, 3-18:1) [endoplasmic reticulum membrane] => 0.88545 triglyceride backbone [endoplasmic reticulum membrane] + 0.8474 C18:1 chain [cytoplasm]
   Note: SLIME reaction

2272. non-growth associated maintenance reaction (r_4046)
   ATP + H2O => ADP + H+ + phosphate  (cytoplasm)
   Note: Modeling reaction

2273. protein pseudoreaction (r_4047)
   0.45212 Ala-tRNA(Ala) + 0.1584 Arg-tRNA(Arg) + 0.10017 Asn-tRNA(Asn) + 0.29318 Asp-tRNA(Asp) + 0.0064696 Cys-tRNA(Cys) + 0.10384 Gln-tRNA(Gln) + 0.29739 Glu-tRNA(Glu) + 0.28617 Gly-tRNA(Gly) + 0.065343 His-tRNA(His) + 0.18988 Ile-tRNA(Ile) + 0.2921 Leu-tRNA(Leu) + 0.28208 Lys-tRNA(Lys) + 0.049924 Met-tRNA(Met) + 0.13198 Phe-tRNA(Phe) + 0.16228 Pro-tRNA(Pro) + 0.18266 Ser-tRNA(Ser) + 0.18859 Thr-tRNA(Thr) + 0.028035 Trp-tRNA(Trp) + 0.1005 Tyr-tRNA(Tyr) + 0.26073 Val-tRNA(Val) => 0.45212 tRNA(Ala) + 0.1584 tRNA(Arg) + 0.10017 tRNA(Asn) + 0.29318 tRNA(Asp) + 0.0064696 tRNA(Cys) + 0.10384 tRNA(Gln) + 0.29739 tRNA(Glu) + 0.28617 tRNA(Gly) + 0.065343 tRNA(His) + 0.18988 tRNA(Ile) + 0.2921 tRNA(Leu) + 0.28208 tRNA(Lys) + 0.049924 tRNA(Met) + 0.13198 tRNA(Phe) + 0.16228 tRNA(Pro) + 0.18266 tRNA(Ser) + 0.18859 tRNA(Thr) + 0.028035 tRNA(Trp) + 0.1005 tRNA(Tyr) + 0.26073 tRNA(Val) + protein  (cytoplasm)
   Note: Modeling reaction

2274. L-arginyl-tRNA(Arg):protein arginyltransferase (r_4239), EC 2.3.2.8
   Arg-tRNA(Arg) + Protein <=> H+ + tRNA(Arg) + L-Arginyl-protein  (cytoplasm)
   Genes: RHTO_04920
   Note: Included by getModelFromHomology

2275. D-aminoacyl-tRNA deacylase (DTD) (EC 3.1.1.96) (D-tyrosyl-tRNA(Tyr) deacylase) (Gly-tRNA(Ala) deacylase) (EC 3.1.1.-) (r_4219)
   H2O + D-tyrosyl-tRNA(Tyr) <=> H+ + tRNA(Tyr) + D-tyrosine  (cytoplasm)
   Genes: RHTO_05018
   Note: Included by getModelFromHomology

2276. ceramide-1 (C24) [Golgi] SLIME rxn (r_4066)
   ceramide-1 (C24) [Golgi] => 0.65214 ceramide backbone [Golgi] + 0.28448 C18:0 chain [cytoplasm] + 0.36864 C24:0 chain [cytoplasm]
   Note: SLIME reaction

2277. ceramide-1 (C26) [Golgi] SLIME rxn (r_4067)
   ceramide-1 (C26) [Golgi] => 0.6802 ceramide backbone [Golgi] + 0.28448 C18:0 chain [cytoplasm] + 0.3967 C26:0 chain [cytoplasm]
   Note: SLIME reaction

2278. ceramide-2 (C24) [Golgi] SLIME rxn (r_4068)
   ceramide-2 (C24) [Golgi] => 0.66814 ceramide backbone [Golgi] + 0.28448 C18:0 chain [cytoplasm] + 0.36864 C24:0 chain [cytoplasm]
   Note: SLIME reaction

2279. ceramide-2 (C26) [Golgi] SLIME rxn (r_4069)
   ceramide-2 (C26) [Golgi] => 0.6962 ceramide backbone [Golgi] + 0.28448 C18:0 chain [cytoplasm] + 0.3967 C26:0 chain [cytoplasm]
   Note: SLIME reaction

2280. ceramide-4 (C24) [Golgi] SLIME rxn (r_4074)
   ceramide-4 (C24) [Golgi] => 0.70014 ceramide backbone [Golgi] + 0.28448 C18:0 chain [cytoplasm] + 0.36864 C24:0 chain [cytoplasm]
   Note: SLIME reaction

2281. ceramide-4 (C26) [Golgi] SLIME rxn (r_4075)
   ceramide-4 (C26) [Golgi] => 0.72819 ceramide backbone [Golgi] + 0.28448 C18:0 chain [cytoplasm] + 0.3967 C26:0 chain [cytoplasm]
   Note: SLIME reaction

2282. phytosphingosine [endoplasmic reticulum] SLIME rxn (r_4076)
   phytosphingosine [endoplasmic reticulum] => 0.31751 long-chain base backbone [endoplasmic reticulum] + 0.28448 C18:0 chain [cytoplasm]
   Note: SLIME reaction

2283. long-chain base transport (r_4055)
   long-chain base backbone [endoplasmic reticulum] => long-chain base backbone [cytoplasm]
   Note: Modeling reaction required for intercellular transport, gene unknown

2284. phytosphingosine 1-phosphate [endoplasmic reticulum] SLIME rxn (r_4077)
   phytosphingosine 1-phosphate [endoplasmic reticulum] => 0.39749 long-chain base phosphate backbone [endoplasmic reticulum] + 0.28448 C18:0 chain [cytoplasm]
   Note: SLIME reaction

2285. long-chain base phosphate transport (r_4056)
   long-chain base phosphate backbone [endoplasmic reticulum] => long-chain base phosphate backbone [cytoplasm]
   Note: Modeling reaction required for intercellular transport, gene unknown

2286. sphinganine [endoplasmic reticulum] SLIME rxn (r_4078)
   sphinganine [endoplasmic reticulum] => 0.30252 long-chain base backbone [endoplasmic reticulum] + 0.28448 C18:0 chain [cytoplasm]
   Note: SLIME reaction

2287. sphinganine 1-phosphate [endoplasmic reticulum] SLIME rxn (r_4079)
   sphinganine 1-phosphate [endoplasmic reticulum] => 0.38049 long-chain base phosphate backbone [endoplasmic reticulum] + 0.28448 C18:0 chain [cytoplasm]
   Note: SLIME reaction

2288. sn-2-acyl-1-lysophosphatidylinositol (16:1) [endoplasmic reticulum membrane] SLIME rxn (r_4096)
   sn-2-acyl-1-lysophosphatidylinositol (16:1) [endoplasmic reticulum membrane] => 0.56457 sn-2-acyl-1-lysophosphatidylinositol backbone [endoplasmic reticulum membrane] + 0.25441 C16:1 chain [cytoplasm]
   Note: SLIME reaction

2289. sn-2-acyl-1-lysophosphatidylinositol transport (r_4059)
   sn-2-acyl-1-lysophosphatidylinositol backbone [endoplasmic reticulum membrane] => sn-2-acyl-1-lysophosphatidylinositol backbone [cytoplasm]
   Note: Modeling reaction required for intercellular transport, gene unknown

2290. sn-2-acyl-1-lysophosphatidylinositol (18:1) [endoplasmic reticulum membrane] SLIME rxn (r_4097)
   sn-2-acyl-1-lysophosphatidylinositol (18:1) [endoplasmic reticulum membrane] => 0.59262 sn-2-acyl-1-lysophosphatidylinositol backbone [endoplasmic reticulum membrane] + 0.28247 C18:1 chain [cytoplasm]
   Note: SLIME reaction

2291. phosphatidylglycerol (1-16:0, 2-16:1) [mitochondrial membrane] SLIME rxn (r_4098)
   phosphatidylglycerol (1-16:0, 2-16:1) [mitochondrial membrane] => 0.72097 phosphatidylglycerol backbone [mitochondrial membrane] + 0.25643 C16:0 chain [cytoplasm] + 0.25441 C16:1 chain [cytoplasm]
   Note: SLIME reaction

2292. phosphatidylglycerol (1-16:1, 2-16:1) [mitochondrial membrane] SLIME rxn (r_4099)
   phosphatidylglycerol (1-16:1, 2-16:1) [mitochondrial membrane] => 0.71895 phosphatidylglycerol backbone [mitochondrial membrane] + 0.50883 C16:1 chain [cytoplasm]
   Note: SLIME reaction

2293. phosphatidylglycerol (1-18:0, 2-16:1) [mitochondrial membrane] SLIME rxn (r_4100)
   phosphatidylglycerol (1-18:0, 2-16:1) [mitochondrial membrane] => 0.74902 phosphatidylglycerol backbone [mitochondrial membrane] + 0.25441 C16:1 chain [cytoplasm] + 0.28448 C18:0 chain [cytoplasm]
   Note: SLIME reaction

2294. phosphatidylglycerol (1-18:1, 2-16:1) [mitochondrial membrane] SLIME rxn (r_4101)
   phosphatidylglycerol (1-18:1, 2-16:1) [mitochondrial membrane] => 0.747 phosphatidylglycerol backbone [mitochondrial membrane] + 0.25441 C16:1 chain [cytoplasm] + 0.28247 C18:1 chain [cytoplasm]
   Note: SLIME reaction

2295. phosphatidylglycerol (1-16:1, 2-18:1) [mitochondrial membrane] SLIME rxn (r_4103)
   phosphatidylglycerol (1-16:1, 2-18:1) [mitochondrial membrane] => 0.747 phosphatidylglycerol backbone [mitochondrial membrane] + 0.25441 C16:1 chain [cytoplasm] + 0.28247 C18:1 chain [cytoplasm]
   Note: SLIME reaction

2296. cardiolipin (1-16:0, 2-16:1, 3-16:0, 4-16:1) [mitochondrial membrane] SLIME rxn (r_4104)
   cardiolipin (1-16:0, 2-16:1, 3-16:0, 4-16:1) [mitochondrial membrane] => 1.3519 cardiolipin backbone [mitochondrial membrane] + 0.51286 C16:0 chain [cytoplasm] + 0.50883 C16:1 chain [cytoplasm]
   Note: SLIME reaction

2297. cardiolipin (1-16:0, 2-16:1, 3-16:1, 4-16:1) [mitochondrial membrane] SLIME rxn (r_4105)
   cardiolipin (1-16:0, 2-16:1, 3-16:1, 4-16:1) [mitochondrial membrane] => 1.3478 cardiolipin backbone [mitochondrial membrane] + 0.25643 C16:0 chain [cytoplasm] + 0.76324 C16:1 chain [cytoplasm]
   Note: SLIME reaction

2298. cardiolipin (1-16:0, 2-16:1, 3-18:0, 4-16:1) [mitochondrial membrane] SLIME rxn (r_4106)
   cardiolipin (1-16:0, 2-16:1, 3-18:0, 4-16:1) [mitochondrial membrane] => 1.3799 cardiolipin backbone [mitochondrial membrane] + 0.25643 C16:0 chain [cytoplasm] + 0.50883 C16:1 chain [cytoplasm] + 0.28448 C18:0 chain [cytoplasm]
   Note: SLIME reaction

2299. cardiolipin (1-16:0, 2-16:1, 3-18:1, 4-16:1) [mitochondrial membrane] SLIME rxn (r_4107)
   cardiolipin (1-16:0, 2-16:1, 3-18:1, 4-16:1) [mitochondrial membrane] => 1.3759 cardiolipin backbone [mitochondrial membrane] + 0.25643 C16:0 chain [cytoplasm] + 0.50883 C16:1 chain [cytoplasm] + 0.28247 C18:1 chain [cytoplasm]
   Note: SLIME reaction

2300. cardiolipin (1-16:0, 2-16:1, 3-16:0, 4-18:1) [mitochondrial membrane] SLIME rxn (r_4108)
   cardiolipin (1-16:0, 2-16:1, 3-16:0, 4-18:1) [mitochondrial membrane] => 1.3799 cardiolipin backbone [mitochondrial membrane] + 0.51286 C16:0 chain [cytoplasm] + 0.25441 C16:1 chain [cytoplasm] + 0.28247 C18:1 chain [cytoplasm]
   Note: SLIME reaction

2301. cardiolipin (1-16:0, 2-16:1, 3-16:1, 4-18:1) [mitochondrial membrane] SLIME rxn (r_4109)
   cardiolipin (1-16:0, 2-16:1, 3-16:1, 4-18:1) [mitochondrial membrane] => 1.3759 cardiolipin backbone [mitochondrial membrane] + 0.25643 C16:0 chain [cytoplasm] + 0.50883 C16:1 chain [cytoplasm] + 0.28247 C18:1 chain [cytoplasm]
   Note: SLIME reaction

2302. cardiolipin (1-16:1, 2-16:1, 3-16:0, 4-16:1) [mitochondrial membrane] SLIME rxn (r_4110)
   cardiolipin (1-16:1, 2-16:1, 3-16:0, 4-16:1) [mitochondrial membrane] => 1.3498 cardiolipin backbone [mitochondrial membrane] + 0.25643 C16:0 chain [cytoplasm] + 0.76324 C16:1 chain [cytoplasm]
   Note: SLIME reaction

2303. cardiolipin (1-16:1, 2-16:1, 3-16:1, 4-16:1) [mitochondrial membrane] SLIME rxn (r_4111)
   cardiolipin (1-16:1, 2-16:1, 3-16:1, 4-16:1) [mitochondrial membrane] => 1.3458 cardiolipin backbone [mitochondrial membrane] + 1.0177 C16:1 chain [cytoplasm]
   Note: SLIME reaction

2304. cardiolipin (1-16:1, 2-16:1, 3-18:0, 4-16:1) [mitochondrial membrane] SLIME rxn (r_4112)
   cardiolipin (1-16:1, 2-16:1, 3-18:0, 4-16:1) [mitochondrial membrane] => 1.3779 cardiolipin backbone [mitochondrial membrane] + 0.76324 C16:1 chain [cytoplasm] + 0.28448 C18:0 chain [cytoplasm]
   Note: SLIME reaction

2305. cardiolipin (1-16:1, 2-16:1, 3-18:1, 4-16:1) [mitochondrial membrane] SLIME rxn (r_4113)
   cardiolipin (1-16:1, 2-16:1, 3-18:1, 4-16:1) [mitochondrial membrane] => 1.3739 cardiolipin backbone [mitochondrial membrane] + 0.76324 C16:1 chain [cytoplasm] + 0.28247 C18:1 chain [cytoplasm]
   Note: SLIME reaction

2306. cardiolipin (1-16:1, 2-16:1, 3-16:0, 4-18:1) [mitochondrial membrane] SLIME rxn (r_4114)
   cardiolipin (1-16:1, 2-16:1, 3-16:0, 4-18:1) [mitochondrial membrane] => 1.3779 cardiolipin backbone [mitochondrial membrane] + 0.25643 C16:0 chain [cytoplasm] + 0.50883 C16:1 chain [cytoplasm] + 0.28247 C18:1 chain [cytoplasm]
   Note: SLIME reaction

2307. cardiolipin (1-16:1, 2-16:1, 3-16:1, 4-18:1) [mitochondrial membrane] SLIME rxn (r_4115)
   cardiolipin (1-16:1, 2-16:1, 3-16:1, 4-18:1) [mitochondrial membrane] => 1.3739 cardiolipin backbone [mitochondrial membrane] + 0.76324 C16:1 chain [cytoplasm] + 0.28247 C18:1 chain [cytoplasm]
   Note: SLIME reaction

2308. cardiolipin (1-18:0, 2-16:1, 3-16:0, 4-16:1) [mitochondrial membrane] SLIME rxn (r_4116)
   cardiolipin (1-18:0, 2-16:1, 3-16:0, 4-16:1) [mitochondrial membrane] => 1.3799 cardiolipin backbone [mitochondrial membrane] + 0.25643 C16:0 chain [cytoplasm] + 0.50883 C16:1 chain [cytoplasm] + 0.28448 C18:0 chain [cytoplasm]
   Note: SLIME reaction

2309. cardiolipin (1-18:0, 2-16:1, 3-16:1, 4-16:1) [mitochondrial membrane] SLIME rxn (r_4117)
   cardiolipin (1-18:0, 2-16:1, 3-16:1, 4-16:1) [mitochondrial membrane] => 1.3759 cardiolipin backbone [mitochondrial membrane] + 0.76324 C16:1 chain [cytoplasm] + 0.28448 C18:0 chain [cytoplasm]
   Note: SLIME reaction

2310. cardiolipin (1-18:0, 2-16:1, 3-18:0, 4-16:1) [mitochondrial membrane] SLIME rxn (r_4118)
   cardiolipin (1-18:0, 2-16:1, 3-18:0, 4-16:1) [mitochondrial membrane] => 1.408 cardiolipin backbone [mitochondrial membrane] + 0.50883 C16:1 chain [cytoplasm] + 0.56897 C18:0 chain [cytoplasm]
   Note: SLIME reaction

2311. cardiolipin (1-18:0, 2-16:1, 3-18:1, 4-16:1) [mitochondrial membrane] SLIME rxn (r_4119)
   cardiolipin (1-18:0, 2-16:1, 3-18:1, 4-16:1) [mitochondrial membrane] => 1.4039 cardiolipin backbone [mitochondrial membrane] + 0.50883 C16:1 chain [cytoplasm] + 0.28448 C18:0 chain [cytoplasm] + 0.28247 C18:1 chain [cytoplasm]
   Note: SLIME reaction

2312. cardiolipin (1-18:0, 2-16:1, 3-16:0, 4-18:1) [mitochondrial membrane] SLIME rxn (r_4120)
   cardiolipin (1-18:0, 2-16:1, 3-16:0, 4-18:1) [mitochondrial membrane] => 1.408 cardiolipin backbone [mitochondrial membrane] + 0.25643 C16:0 chain [cytoplasm] + 0.25441 C16:1 chain [cytoplasm] + 0.28448 C18:0 chain [cytoplasm] + 0.28247 C18:1 chain [cytoplasm]
   Note: SLIME reaction

2313. cardiolipin (1-18:0, 2-16:1, 3-16:1, 4-18:1) [mitochondrial membrane] SLIME rxn (r_4121)
   cardiolipin (1-18:0, 2-16:1, 3-16:1, 4-18:1) [mitochondrial membrane] => 1.4039 cardiolipin backbone [mitochondrial membrane] + 0.50883 C16:1 chain [cytoplasm] + 0.28448 C18:0 chain [cytoplasm] + 0.28247 C18:1 chain [cytoplasm]
   Note: SLIME reaction

2314. cardiolipin (1-18:1, 2-16:1, 3-16:0, 4-16:1) [mitochondrial membrane] SLIME rxn (r_4122)
   cardiolipin (1-18:1, 2-16:1, 3-16:0, 4-16:1) [mitochondrial membrane] => 1.3779 cardiolipin backbone [mitochondrial membrane] + 0.25643 C16:0 chain [cytoplasm] + 0.50883 C16:1 chain [cytoplasm] + 0.28247 C18:1 chain [cytoplasm]
   Note: SLIME reaction

2315. cardiolipin (1-18:1, 2-16:1, 3-16:1, 4-16:1) [mitochondrial membrane] SLIME rxn (r_4123)
   cardiolipin (1-18:1, 2-16:1, 3-16:1, 4-16:1) [mitochondrial membrane] => 1.3739 cardiolipin backbone [mitochondrial membrane] + 0.76324 C16:1 chain [cytoplasm] + 0.28247 C18:1 chain [cytoplasm]
   Note: SLIME reaction

2316. cardiolipin (1-18:1, 2-16:1, 3-18:0, 4-16:1) [mitochondrial membrane] SLIME rxn (r_4124)
   cardiolipin (1-18:1, 2-16:1, 3-18:0, 4-16:1) [mitochondrial membrane] => 1.4059 cardiolipin backbone [mitochondrial membrane] + 0.50883 C16:1 chain [cytoplasm] + 0.28448 C18:0 chain [cytoplasm] + 0.28247 C18:1 chain [cytoplasm]
   Note: SLIME reaction

2317. cardiolipin (1-18:1, 2-16:1, 3-18:1, 4-16:1) [mitochondrial membrane] SLIME rxn (r_4125)
   cardiolipin (1-18:1, 2-16:1, 3-18:1, 4-16:1) [mitochondrial membrane] => 1.4019 cardiolipin backbone [mitochondrial membrane] + 0.50883 C16:1 chain [cytoplasm] + 0.56493 C18:1 chain [cytoplasm]
   Note: SLIME reaction

2318. cardiolipin (1-18:1, 2-16:1, 3-16:0, 4-18:1) [mitochondrial membrane] SLIME rxn (r_4126)
   cardiolipin (1-18:1, 2-16:1, 3-16:0, 4-18:1) [mitochondrial membrane] => 1.4059 cardiolipin backbone [mitochondrial membrane] + 0.25643 C16:0 chain [cytoplasm] + 0.25441 C16:1 chain [cytoplasm] + 0.56493 C18:1 chain [cytoplasm]
   Note: SLIME reaction

2319. cardiolipin (1-18:1, 2-16:1, 3-16:1, 4-18:1) [mitochondrial membrane] SLIME rxn (r_4127)
   cardiolipin (1-18:1, 2-16:1, 3-16:1, 4-18:1) [mitochondrial membrane] => 1.4019 cardiolipin backbone [mitochondrial membrane] + 0.50883 C16:1 chain [cytoplasm] + 0.56493 C18:1 chain [cytoplasm]
   Note: SLIME reaction

2320. cardiolipin (1-16:0, 2-18:1, 3-16:0, 4-16:1) [mitochondrial membrane] SLIME rxn (r_4128)
   cardiolipin (1-16:0, 2-18:1, 3-16:0, 4-16:1) [mitochondrial membrane] => 1.3799 cardiolipin backbone [mitochondrial membrane] + 0.51286 C16:0 chain [cytoplasm] + 0.25441 C16:1 chain [cytoplasm] + 0.28247 C18:1 chain [cytoplasm]
   Note: SLIME reaction

2321. cardiolipin (1-16:0, 2-18:1, 3-16:1, 4-16:1) [mitochondrial membrane] SLIME rxn (r_4129)
   cardiolipin (1-16:0, 2-18:1, 3-16:1, 4-16:1) [mitochondrial membrane] => 1.3759 cardiolipin backbone [mitochondrial membrane] + 0.25643 C16:0 chain [cytoplasm] + 0.50883 C16:1 chain [cytoplasm] + 0.28247 C18:1 chain [cytoplasm]
   Note: SLIME reaction

2322. cardiolipin (1-16:0, 2-18:1, 3-18:0, 4-16:1) [mitochondrial membrane] SLIME rxn (r_4130)
   cardiolipin (1-16:0, 2-18:1, 3-18:0, 4-16:1) [mitochondrial membrane] => 1.408 cardiolipin backbone [mitochondrial membrane] + 0.25643 C16:0 chain [cytoplasm] + 0.25441 C16:1 chain [cytoplasm] + 0.28448 C18:0 chain [cytoplasm] + 0.28247 C18:1 chain [cytoplasm]
   Note: SLIME reaction

2323. cardiolipin (1-16:0, 2-18:1, 3-18:1, 4-16:1) [mitochondrial membrane] SLIME rxn (r_4131)
   cardiolipin (1-16:0, 2-18:1, 3-18:1, 4-16:1) [mitochondrial membrane] => 1.4039 cardiolipin backbone [mitochondrial membrane] + 0.25643 C16:0 chain [cytoplasm] + 0.25441 C16:1 chain [cytoplasm] + 0.56493 C18:1 chain [cytoplasm]
   Note: SLIME reaction

2324. cardiolipin (1-16:0, 2-18:1, 3-16:1, 4-18:1) [mitochondrial membrane] SLIME rxn (r_4133)
   cardiolipin (1-16:0, 2-18:1, 3-16:1, 4-18:1) [mitochondrial membrane] => 1.4039 cardiolipin backbone [mitochondrial membrane] + 0.25643 C16:0 chain [cytoplasm] + 0.25441 C16:1 chain [cytoplasm] + 0.56493 C18:1 chain [cytoplasm]
   Note: SLIME reaction

2325. cardiolipin (1-16:1, 2-18:1, 3-16:0, 4-16:1) [mitochondrial membrane] SLIME rxn (r_4134)
   cardiolipin (1-16:1, 2-18:1, 3-16:0, 4-16:1) [mitochondrial membrane] => 1.3779 cardiolipin backbone [mitochondrial membrane] + 0.25643 C16:0 chain [cytoplasm] + 0.50883 C16:1 chain [cytoplasm] + 0.28247 C18:1 chain [cytoplasm]
   Note: SLIME reaction

2326. cardiolipin (1-16:1, 2-18:1, 3-16:1, 4-16:1) [mitochondrial membrane] SLIME rxn (r_4135)
   cardiolipin (1-16:1, 2-18:1, 3-16:1, 4-16:1) [mitochondrial membrane] => 1.3739 cardiolipin backbone [mitochondrial membrane] + 0.76324 C16:1 chain [cytoplasm] + 0.28247 C18:1 chain [cytoplasm]
   Note: SLIME reaction

2327. cardiolipin (1-16:1, 2-18:1, 3-18:0, 4-16:1) [mitochondrial membrane] SLIME rxn (r_4136)
   cardiolipin (1-16:1, 2-18:1, 3-18:0, 4-16:1) [mitochondrial membrane] => 1.4059 cardiolipin backbone [mitochondrial membrane] + 0.50883 C16:1 chain [cytoplasm] + 0.28448 C18:0 chain [cytoplasm] + 0.28247 C18:1 chain [cytoplasm]
   Note: SLIME reaction

2328. cardiolipin (1-16:1, 2-18:1, 3-18:1, 4-16:1) [mitochondrial membrane] SLIME rxn (r_4137)
   cardiolipin (1-16:1, 2-18:1, 3-18:1, 4-16:1) [mitochondrial membrane] => 1.4019 cardiolipin backbone [mitochondrial membrane] + 0.50883 C16:1 chain [cytoplasm] + 0.56493 C18:1 chain [cytoplasm]
   Note: SLIME reaction

2329. cardiolipin (1-16:1, 2-18:1, 3-16:0, 4-18:1) [mitochondrial membrane] SLIME rxn (r_4138)
   cardiolipin (1-16:1, 2-18:1, 3-16:0, 4-18:1) [mitochondrial membrane] => 1.4059 cardiolipin backbone [mitochondrial membrane] + 0.25643 C16:0 chain [cytoplasm] + 0.25441 C16:1 chain [cytoplasm] + 0.56493 C18:1 chain [cytoplasm]
   Note: SLIME reaction

2330. cardiolipin (1-16:1, 2-18:1, 3-16:1, 4-18:1) [mitochondrial membrane] SLIME rxn (r_4139)
   cardiolipin (1-16:1, 2-18:1, 3-16:1, 4-18:1) [mitochondrial membrane] => 1.4019 cardiolipin backbone [mitochondrial membrane] + 0.50883 C16:1 chain [cytoplasm] + 0.56493 C18:1 chain [cytoplasm]
   Note: SLIME reaction

2331. cardiolipin (1-18:1, 2-18:1, 3-16:0, 4-16:1) [mitochondrial membrane] SLIME rxn (r_4140)
   cardiolipin (1-18:1, 2-18:1, 3-16:0, 4-16:1) [mitochondrial membrane] => 1.4059 cardiolipin backbone [mitochondrial membrane] + 0.25643 C16:0 chain [cytoplasm] + 0.25441 C16:1 chain [cytoplasm] + 0.56493 C18:1 chain [cytoplasm]
   Note: SLIME reaction

2332. cardiolipin (1-18:1, 2-18:1, 3-16:1, 4-16:1) [mitochondrial membrane] SLIME rxn (r_4141)
   cardiolipin (1-18:1, 2-18:1, 3-16:1, 4-16:1) [mitochondrial membrane] => 1.4019 cardiolipin backbone [mitochondrial membrane] + 0.50883 C16:1 chain [cytoplasm] + 0.56493 C18:1 chain [cytoplasm]
   Note: SLIME reaction

2333. cardiolipin (1-18:1, 2-18:1, 3-18:0, 4-16:1) [mitochondrial membrane] SLIME rxn (r_4142)
   cardiolipin (1-18:1, 2-18:1, 3-18:0, 4-16:1) [mitochondrial membrane] => 1.434 cardiolipin backbone [mitochondrial membrane] + 0.25441 C16:1 chain [cytoplasm] + 0.28448 C18:0 chain [cytoplasm] + 0.56493 C18:1 chain [cytoplasm]
   Note: SLIME reaction

2334. cardiolipin (1-18:1, 2-18:1, 3-18:1, 4-16:1) [mitochondrial membrane] SLIME rxn (r_4143)
   cardiolipin (1-18:1, 2-18:1, 3-18:1, 4-16:1) [mitochondrial membrane] => 1.43 cardiolipin backbone [mitochondrial membrane] + 0.25441 C16:1 chain [cytoplasm] + 0.8474 C18:1 chain [cytoplasm]
   Note: SLIME reaction

2335. cardiolipin (1-18:1, 2-18:1, 3-16:1, 4-18:1) [mitochondrial membrane] SLIME rxn (r_4145)
   cardiolipin (1-18:1, 2-18:1, 3-16:1, 4-18:1) [mitochondrial membrane] => 1.43 cardiolipin backbone [mitochondrial membrane] + 0.25441 C16:1 chain [cytoplasm] + 0.8474 C18:1 chain [cytoplasm]
   Note: SLIME reaction

2336. cardiolipin (1-16:0, 2-16:1, 3-18:1, 4-18:1) [mitochondrial membrane] SLIME rxn (r_4146)
   cardiolipin (1-16:0, 2-16:1, 3-18:1, 4-18:1) [mitochondrial membrane] => 1.4039 cardiolipin backbone [mitochondrial membrane] + 0.25643 C16:0 chain [cytoplasm] + 0.25441 C16:1 chain [cytoplasm] + 0.56493 C18:1 chain [cytoplasm]
   Note: SLIME reaction

2337. cardiolipin (1-16:1, 2-16:1, 3-18:1, 4-18:1) [mitochondrial membrane] SLIME rxn (r_4147)
   cardiolipin (1-16:1, 2-16:1, 3-18:1, 4-18:1) [mitochondrial membrane] => 1.4019 cardiolipin backbone [mitochondrial membrane] + 0.50883 C16:1 chain [cytoplasm] + 0.56493 C18:1 chain [cytoplasm]
   Note: SLIME reaction

2338. cardiolipin (1-18:0, 2-16:1, 3-18:1, 4-18:1) [mitochondrial membrane] SLIME rxn (r_4148)
   cardiolipin (1-18:0, 2-16:1, 3-18:1, 4-18:1) [mitochondrial membrane] => 1.432 cardiolipin backbone [mitochondrial membrane] + 0.25441 C16:1 chain [cytoplasm] + 0.28448 C18:0 chain [cytoplasm] + 0.56493 C18:1 chain [cytoplasm]
   Note: SLIME reaction

2339. cardiolipin (1-18:1, 2-16:1, 3-18:1, 4-18:1) [mitochondrial membrane] SLIME rxn (r_4149)
   cardiolipin (1-18:1, 2-16:1, 3-18:1, 4-18:1) [mitochondrial membrane] => 1.43 cardiolipin backbone [mitochondrial membrane] + 0.25441 C16:1 chain [cytoplasm] + 0.8474 C18:1 chain [cytoplasm]
   Note: SLIME reaction

2340. cardiolipin (1-16:0, 2-18:1, 3-18:1, 4-18:1) [mitochondrial membrane] SLIME rxn (r_4150)
   cardiolipin (1-16:0, 2-18:1, 3-18:1, 4-18:1) [mitochondrial membrane] => 1.432 cardiolipin backbone [mitochondrial membrane] + 0.25643 C16:0 chain [cytoplasm] + 0.8474 C18:1 chain [cytoplasm]
   Note: SLIME reaction

2341. cardiolipin (1-16:1, 2-18:1, 3-18:1, 4-18:1) [mitochondrial membrane] SLIME rxn (r_4151)
   cardiolipin (1-16:1, 2-18:1, 3-18:1, 4-18:1) [mitochondrial membrane] => 1.43 cardiolipin backbone [mitochondrial membrane] + 0.25441 C16:1 chain [cytoplasm] + 0.8474 C18:1 chain [cytoplasm]
   Note: SLIME reaction

2342. Cytochrome c apocytochrome-c-lyase (r_4152), EC 4.4.1.-, 4.4.1.17
   Cytochrome c <=> ferroheme b + Apocytochrome c  (mitochondrion)
   Genes: RHTO_02286 or RHTO_07696
   Note: Included by getModelFromHomology

2343. (R)-Acetoin:NAD+ oxidoreductase (r_4153), EC 1.1.1.303
   (R)-acetoin + NAD <=> H+ + NADH + diacetyl  (cytoplasm)
   Genes: RHTO_04102
   Note: Included by getModelFromHomology

2344. Probable diacetyl reductase [(R)-acetoin forming] 2 (EC 1.1.1.303) (r_4154)
   NAD [nucleus] + (R)-acetoin [nucleus] <=> H+ [cytoplasm] + diacetyl [nucleus] + NADH [nucleus]
   Genes: RHTO_04102
   Note: Included by getModelFromHomology

2345. Glutamyl-tRNA(Gln) amidotransferase subunit B, mitochondrial (Glu-AdT subunit B) (EC 6.3.5.-) (Cytochrome c oxidase assembly factor PET112) (r_4155)
   ATP + H2O + L-glutamyl-tRNA(Gln) + L-glutamine => ADP + 2 H+ + L-glutamate + phosphate + Gln-tRNA(Gln)  (mitochondrion)
   Genes: RHTO_01573
   Note: Included by getModelFromHomology

2346. ADP-ribose pyrophosphatase (EC 3.6.1.13) (ADP-ribose diphosphatase) (ADP-ribose phosphohydrolase) (Adenosine diphosphoribose pyrophosphatase) (ADPR-PPase) (r_4160)
   H2O + ADP-ribose <=> AMP + 2 H+ + D-ribofuranose 5-phosphate  (cytoplasm)
   Genes: RHTO_02512
   Note: Included by getModelFromHomology

2347. Glucosidase 2 subunit alpha (EC 3.2.1.84) (Alpha-glucosidase II subunit alpha) (Glucosidase II subunit alpha) (Reversal of TOR2 lethality protein 2) (r_4165)
   H2O + G00171 <=> D-glucose + G00010  (endoplasmic reticulum)
   Genes: RHTO_06958
   Note: Included by getModelFromHomology

2348. Glucosidase 2 subunit alpha (EC 3.2.1.84) (Alpha-glucosidase II subunit alpha) (Glucosidase II subunit alpha) (Reversal of TOR2 lethality protein 2) (r_4166)
   H2O + G00010 <=> D-glucose + G00011  (endoplasmic reticulum)
   Genes: RHTO_06958
   Note: Included by getModelFromHomology

2349. Endoplasmic reticulum mannosyl-oligosaccharide 1,2-alpha-mannosidase (EC 3.2.1.113) (ER alpha-1,2-mannosidase) (Man(9)-alpha-mannosidase) (r_4271), EC 3.2.1.-
   4 H2O + G00011 <=> G00012 + 4 D-mannose  (endoplasmic reticulum)
   Genes: RHTO_00429
   Note: Included by getModelFromHomology

2350. alpha 1,2-mannosyloligosaccharide alpha-D-mannohydrolase (r_4272), EC 3.2.1.-, 3.2.1.113
   H2O + G00011 <=> G10694 + D-mannose  (endoplasmic reticulum)
   Genes: RHTO_00429
   Note: Included by getModelFromHomology

2351. Probable metabolite transport protein YBR241C (r_4169)
   D-galactose [cytoplasm] <=> D-galactose [vacuole]
   Genes: RHTO_00074 or RHTO_00839
   Note: Included by getModelFromHomology

2352. Probable ATP-dependent permease (r_4174)
   cholesterol [endoplasmic reticulum] <=> cholesterol [endoplasmic reticulum membrane]
   Genes: RHTO_00266 or RHTO_01377 or RHTO_07037
   Note: Included by getModelFromHomology

2353. Putative aryl-alcohol dehydrogenase AAD3 (EC 1.1.1.-) (r_4175)
   NAD + 3-chlorobenzyl alcohol <=> H+ + NADH + 3-chlorobenzaldehyde  (cytoplasm)
   Genes: RHTO_03075 or RHTO_05962
   Note: Included by getModelFromHomology

2354. Putative aryl-alcohol dehydrogenase AAD3 (EC 1.1.1.-) (r_4176)
   NAD + 3-hydroxybenzyl alcohol <=> H+ + NADH + 3-hydroxybenzaldehyde  (cytoplasm)
   Genes: RHTO_03075 or RHTO_05962
   Note: Included by getModelFromHomology

2355. Putative aryl-alcohol dehydrogenase AAD3 (EC 1.1.1.-) (r_4177)
   NAD + 3-methylbenzyl alcohol <=> H+ + NADH + 3-methylbenzaldehyde  (cytoplasm)
   Genes: RHTO_03075 or RHTO_05962
   Note: Included by getModelFromHomology

2356. Putative aryl-alcohol dehydrogenase AAD3 (EC 1.1.1.-) (r_4178)
   NAD + 4-isopropylbenzyl alcohol <=> H+ + NADH + p-cumic aldehyde  (cytoplasm)
   Genes: RHTO_03075 or RHTO_05962
   Note: Included by getModelFromHomology

2357. Putative aryl-alcohol dehydrogenase AAD3 (EC 1.1.1.-) (r_4179)
   NAD + 4-methylbenzyl alcohol <=> H+ + NADH + 4-methylbenzaldehyde  (cytoplasm)
   Genes: RHTO_03075 or RHTO_05962
   Note: Included by getModelFromHomology

2358. Benzyl alcohol:NAD+ oxidoreductase (r_4180), EC 1.1.1.-
   NAD + benzyl alcohol <=> H+ + NADH + benzaldehyde  (cytoplasm)
   Genes: RHTO_03075 or RHTO_05962
   Note: Included by getModelFromHomology

2359. Manganese-transporting ATPase 1 (EC 3.6.3.-) (r_4181)
   ATP [cytoplasm] + H2O [cytoplasm] + Mn(2+) [cytoplasm] <=> ADP [cytoplasm] + H+ [cytoplasm] + phosphate [cytoplasm] + Mn(2+) [endoplasmic reticulum]
   Genes: RHTO_07284
   Note: Included by getModelFromHomology

2360. superoxide:superoxide oxidoreductase (r_4190), EC 1.15.1.1
   2 H+ + 2 superoxide <=> hydrogen peroxide + oxygen  (mitochondrion)
   Genes: RHTO_00206
   Note: Included by getModelFromHomology

2361. S-Adenosyl-L-methionine:histone-L-lysine N6-methyltransferase (r_4193), EC 2.1.1.43
   S-adenosyl-L-methionine + L-lysine-[histone] <=> H+ + S-adenosyl-L-homocysteine + N6-methyl-L-lysine-[histone]  (nucleus)
   Genes: RHTO_03333 or RHTO_06808 or RHTO_07968
   Note: Included by getModelFromHomology

2362. Zinc transporter YKE4 (r_4195)
   Zn(2+) [mitochondrion] <=> Zn(2+) [vacuole]
   Genes: RHTO_01536 or RHTO_06491
   Note: Included by getModelFromHomology

2363. NADH:ferricytochrome-b5 oxidoreductase (r_4196), EC 1.6.2.2
   NADH + 2 Ferricytochrome b5 <=> H+ + NAD + 2 Ferrocytochrome b5  (endoplasmic reticulum)
   Genes: RHTO_06231 or RHTO_06455
   Note: Included by getModelFromHomology

2364. NADH-cytochrome b5 reductase 1 (EC 1.6.2.2) (Microsomal cytochrome b reductase) (P35) (r_4197)
   NADH + 2 Ferricytochrome b5 <=> H+ + NAD + 2 Ferrocytochrome b5  (mitochondrion)
   Genes: RHTO_06231 or RHTO_06455
   Note: Included by getModelFromHomology

2365. Glutathione S-transferase 1 (EC 2.5.1.18) (GST-I) (r_4199)
   RX + glutathione <=> HX + R-S-glutathione  (endoplasmic reticulum)
   Genes: RHTO_00450
   Note: Included by getModelFromHomology